MNXR199133: reaction in the MetaNetX namespace

Reaction: H(+) (MNXM1) + L-dopa (MNXM279) + O2 (MNXM735438) + NADPH (MNXM738702) = leucodopachrome (MNXM2390) + NADP(+) (MNXM5) + 2 H2O (WATER)
Mass and charge balanced.
Compounds:
- H(+) (MNXM1; mnx:PROTON), H, charge 1, SMILES [H+]
- L-dopa (MNXM279; chebi:57504), C9H11NO4, charge 0, SMILES [NH3+][C@@H](CC1=CC=C(O)C(O)=C1)C(=O)[O-]
- O2 (MNXM735438; chebi:15379), O2, charge 0, SMILES O=O
- NADPH (MNXM738702; chebi:57783), C21H26N7O17P3, charge -4, SMILES NC(=O)C1=CN([C@@H]2O[C@H](COP(=O)([O-])OP(=O)([O-])OC[C@H]3O[C@@H](N4C=NC5=C4N=CN=C5N)[C@H](OP(=O)([O-])[O-])[C@@H]3O)[C@@H](O)[C@H]2O)C=CC1
- leucodopachrome (MNXM2390; chebi:231766), C9H9NO4, charge 0, SMILES O=C([O-])[C@@H]1CC2=C(C=C(O)C(O)=C2)[NH2+]1
- NADP(+) (MNXM5; chebi:58349), C21H25N7O17P3, charge -3, SMILES NC(=O)C1=CC=C[N+]([C@@H]2O[C@H](COP(=O)([O-])OP(=O)([O-])OC[C@H]3O[C@@H](N4C=NC5=C4N=CN=C5N)[C@H](OP(=O)([O-])[O-])[C@@H]3O)[C@@H](O)[C@H]2O)=C1
- H2O (WATER; mnx:WATER), H2O, charge 0, SMILES [H]O[H]
EC numbers: 1.14.-.-

The same reaction in each source database:
- KEGG R13032: 3,4-Dihydroxy-L-phenylalanine + NADPH + Oxygen + H+ <=> 2-Carboxy-2,3-dihydro-5,6-dihydroxyindole + NADP+ + 2 H2O
